# SO3393 regulon

Organism: Shewanella loihica PV-4
Source: RegPrecise 3
Regulator type: Transcription factor
Regulation mode: repressor
Size: 2 genes in 2 operons
Method: comparative genomics reconstruction; positions are relative to the first gene's start codon

Regulated operons:
- SO3393. Sites: TCTTGAATGAGCGTTCAAGA at -118 (score 6.7); TTTTGAACGTTCATTCAAAA at -67 (score 5.8). Genes: SO3393 (Shew_3099): Transcriptional regulator, TetR family.
- SO3392. Sites: TTTTGAATGAACGTTCAAAA at -84 (score 5.8); TCTTGAACGCTCATTCAAGA at -33 (score 6.7). Genes: SO3392 (Shew_3098): NADH-dependent flavin oxidoreductase, Oye family.

Biological process: Drug resistance
Regulator family: TetR
Regulator locus tag: Shew_3099
Regulog: SO3393 - Shewanellaceae
